galactose PTS system EIIC component
KEGG ortholog K20114
Symbol: gatC

Reactions catalysed:
- Protein N(pi)-phospho-L-histidine + D-Galactose <=> Protein histidine + D-Galactose 6-phosphate (R11171)

Pathways:
- Phosphotransferase system (PTS) (map02060)

Functional classification:
- KEGG Orthology (KO) > Brite Hierarchies > Protein families: signaling and cellular processes > Transporters
- Transporters > Phosphotransferase system (PTS) > Enzyme II > Galactose-specific II component

Cross-references:
- COG: COG3775
- GO: 0008982
- TC: 4.A.5

References:
- Zeng L et al. Two gene clusters coordinate galactose and lactose metabolism in Streptococcus gordonii. Appl Environ Microbiol 78:5597-605 (2012) doi:10.1128/AEM.01393-12
- Zeng L et al. A galactose-specific sugar: phosphotransferase permease is prevalent in the non-core genome of Streptococcus mutans. Mol Oral Microbiol 28:292-301 (2013) doi:10.1111/omi.12025
